EFNA2
Type: protein
Organism: Homo sapiens
Identifier: O43921
Protein name: Ephrin-A2

Targets:
- EFNA2 up-regulates EPHA2 by binding. PMID 10072375
- EFNA2 up-regulates EPHA4 by binding. PMID 9330863
- EFNA2 up-regulates EPHA5 by binding. PMID 10072375
- EFNA2 up-regulates EPHA6 by binding. PMID 10072375
- EFNA2 up-regulates EPHA7 by binding. PMID 9330863
- EFNA2 up-regulates EPHA8 by binding. PMID 9330863